Heme A biosynthesis in Staphylococcus aureus (strain COL)

Class: Porphyrin-containing compound metabolism

Sub-pathway: heme A from heme O
Step 1 of 1: Heme A synthase, gene ctaA (SACOL1124), UniProt Q5HGW9, EC 1.17.99.9
  Fe(II)-heme o + 2 A + H2O => Fe(II)-heme a + 2 AH2 [RHEA:63388]
  Cofactors: heme b
  Location: Cell membrane; Multi-pass membrane protein
  Function: Catalyzes the conversion of heme O to heme A by two successive hydroxylations of the methyl group at C8. The first hydroxylation forms heme I, the second hydroxylation results in an unstable dihydroxymethyl group, which spontaneously dehydrates, resulting in the formyl group of heme A.
  Evidence for the pathway: by sequence model
